Organism: Rhodococcus erythropolis PR4
Source: RegPrecise 3
Regulator type: Transcription factor
Size: 1 genes in 1 operons
Method: comparative genomics reconstruction; positions are relative to the first gene's start codon

Regulated operons:
Operon pdxO
  Site: AGTGGCCTAT-(14)-ATTGGACCAT-(4)-TGAAGCCACT at -68 (score 12.9)
  pdxO (RER_58490): Pyridoxamine 5'-phosphate oxidase-related, FMN-binding

Regulon: PdxR2 regulon
Biological process: Pyridoxine/pyridoxal homeostasis
Effector: Pyridoxal-5-phosphate
Regulator family: GntR/MocR
Regulator locus tag: RER_58480
Regulog: PdxR2 - Nocardiaceae
